Organism: Prochlorococcus marinus (strain MIT 9312)

Sub-pathway: protoheme from protoporphyrin-IX
Step 1 of 1: Ferrochelatase, gene hemH (PMT9312_0525), UniProt Q31C09, EC 4.98.1.1
  heme b + 2 H(+) = protoporphyrin IX + Fe(2+) [RHEA:22584]
  Location: Cytoplasm
  Evidence for the pathway: by sequence model

Pathway: protoheme biosynthesis (porphyrin-containing compound metabolism) in Prochlorococcus marinus (strain MIT 9312).
